Glycolysis / Gluconeogenesis in Arabidopsis thaliana
Subsystem of OptFlux repository model AraGEM, a genome-scale metabolic model of Arabidopsis thaliana. It holds 33 reactions and 60 genes.

1. enolase, putative (R00658_c), EC 4.2.1.11
   2-Phospho-D-glycerate_c <-> Phosphoenolpyruvate_c + H2O_c  (cytosol)
   Genes: ENO1 or LOS2

2. aldehyde dehydrogenase, mitochondrial (ALDH3) (R00710_c), EC 1.2.1.5
   Acetaldehyde + NAD+ + H2O_c <-> Acetate_c + NADH + H+_c  (cytosol)

3. L-lactate dehydrogenase, putative (R00703_c), EC 1.1.1.27
   (S)-Lactate + NAD+ <-> Pyruvate_c + NADH + H+_c  (cytosol)
   Genes: AT4G17260

4. alcohol dehydrogenase, putative (R00754_c), EC 1.1.1.71
   Ethanol + NAD+ <-> Acetaldehyde + NADH + H+_c  (cytosol)

5. glyceraldehyde 3-phosphate dehydrogenase, chloroplast, putative / NADP-dependent glyceraldehydephosphate dehydrogenase, putative (R01061_c), EC 1.2.1.12, 1.2.1.13, 1.2.1.59
   (2R)-2-Hydroxy-3-(phosphonooxy)-propanal_c + Orthophosphate_c + NAD+ <-> 3-Phospho-D-glyceroyl phosphate + NADH + H+_c  (cytosol)
   Genes: GAPA-2 or GAPC2 or GAPCP-2 or GAPB or GAPCP-1 or GAPC1 or GAPA

6. phosphoglycerate kinase, putative (R01512_c), EC 2.7.2.3
   ATP_c + 3-Phospho-D-glycerate_c <-> ADP_c + 3-Phospho-D-glyceroyl phosphate  (cytosol)
   Genes: AT1G56190 or PGK or PGK1

7. pyruvate kinase, putative (R00200_c), EC 2.7.1.40
   ADP_c + Phosphoenolpyruvate_c -> ATP_c + Pyruvate_c  (cytosol)
   Genes: PKp3 or AT3G04050 or AT3G25960 or AT3G49160 or AT3G52990 or AT3G55650 or AT3G55810 or AT4G26390 or AT5G08570 or PKP-BETA1 or AT5G56350 or AT5G63680

8. hexokinase, putative (R01600_c), EC 2.7.1.2
   ATP_c + beta-D-Glucose -> ADP_c + beta-D-Glucose 6-phosphate  (cytosol)
   Genes: HXK3 or HXK2 or HXK1 or HKL3

9. glucose-6-phosphate isomerase, cytosolic (GPI) (phosphoglucose isomerase) (PGI) (phosphohexose isomerase) (PHI) (sp|P34795) (R02739_c), EC 5.1.3.15
   alpha-D-Glucose 6-phosphate_c <-> beta-D-Glucose 6-phosphate  (cytosol)

10. glucose-6-phosphate isomerase, putative (R03321_c), EC 5.3.1.9
   beta-D-Glucose 6-phosphate <-> beta-D-Fructose 6-phosphate  (cytosol)
   Genes: PGI1 or AT5G42740

11. glucose-6-phosphate isomerase, putative (R02740_c), EC 5.3.1.9
   alpha-D-Glucose 6-phosphate_c <-> beta-D-Fructose 6-phosphate  (cytosol)
   Genes: PGI1 or AT5G42740

12. hexokinase, putative (R01786_c), EC 2.7.1.2
   ATP_c + alpha-D-Glucose_c -> ADP_c + alpha-D-Glucose 6-phosphate_c  (cytosol)
   Genes: HXK3 or HXK2 or HXK1 or HKL3

13. phosphoglucomutase, cytoplasmic, putative / glucose phosphomutase, putative (R00959_c), EC 5.4.2.5
   D-Glucose 1-phosphate <-> alpha-D-Glucose 6-phosphate_c  (cytosol)

14. pyruvate dehydrogenase E1 component alpha subunit, chloroplast (R00014_c), EC 1.2.4.1, 2.2.1.6, 4.1.1.1
   Thiamin diphosphate_c + Pyruvate_c -> 2-(alpha-Hydroxyethyl)thiamine diphosphate + CO2_c  (cytosol)
   Genes: PDH-E1 ALPHA or IAR4 or PDH-E1 BETA or E1 ALPHA or AT2G34590 or CSR1 or AT4G33070 or AT5G01320 or PDC3 or MAB1 or PDC2

15. pyruvate decarboxylase, putative (R00755_c), EC 4.1.1.1
   2-(alpha-Hydroxyethyl)thiamine diphosphate -> Acetaldehyde + Thiamin diphosphate_c  (cytosol)
   Genes: AT4G33070 or AT5G01320 or PDC3 or PDC2

16. pyruvate dehydrogenase E1 component alpha subunit, chloroplast (R03270_c), EC 1.2.4.1
   2-(alpha-Hydroxyethyl)thiamine diphosphate + Lipoamide -> S-Acetyldihydrolipoamide + Thiamin diphosphate_c  (cytosol)
   Genes: PDH-E1 ALPHA or IAR4 or PDH-E1 BETA or E1 ALPHA or AT2G34590 or MAB1

17. fructose-1,6-bisphosphatase, putative / D-fructose-1,6-bisphosphate 1-phosphohydrolase, putative / FBPase, putative (R04780_c), EC 3.1.3.11
   beta-D-Fructose 1,6-bisphosphate + H2O_c -> beta-D-Fructose 6-phosphate + Orthophosphate_c  (cytosol)
   Genes: FBP or HCEF1

18. enolase, putative (R00658_p), EC 4.2.1.11
   2-Phospho-D-glycerate_p <-> Phosphoenolpyruvate_p + H2O_p  (plastid)
   Genes: ENO1 or LOS2

19. fructose-1,6-bisphosphatase, putative / D-fructose-1,6-bisphosphate 1-phosphohydrolase, putative / FBPase, putative (R04780_p), EC 3.1.3.11
   beta-D-Fructose 1,6-bisphosphate + H2O_p -> beta-D-Fructose 6-phosphate + Orthophosphate_p  (plastid)
   Genes: FBP or HCEF1

20. glyceraldehyde 3-phosphate dehydrogenase A, chloroplast (GAPA) / NADP-dependent glyceraldehydephosphate dehydrogenase subunit A (R01061_p), EC 1.2.1.12, 1.2.1.59
   (2R)-2-Hydroxy-3-(phosphonooxy)-propanal_p + Orthophosphate_p + NAD+ <-> 3-Phospho-D-glyceroyl phosphate + NADH + H+_p  (plastid)
   Genes: GAPA-2 or GAPC2 or GAPCP-2 or GAPB or GAPCP-1 or GAPC1

21. glyceraldehyde 3-phosphate dehydrogenase, chloroplast, putative / NADP-dependent glyceraldehydephosphate dehydrogenase, putative (R01063_p), EC 1.2.1.59
   (2R)-2-Hydroxy-3-(phosphonooxy)-propanal_p + Orthophosphate_p + NADP+ <-> 3-Phospho-D-glyceroyl phosphate + NADPH + H+_p  (plastid)

22. phosphoglycerate kinase, putative (R01512_p), EC 2.7.2.3
   ATP_p + 3-Phospho-D-glycerate_p <-> ADP_p + 3-Phospho-D-glyceroyl phosphate  (plastid)
   Genes: AT1G56190 or PGK or PGK1

23. pyruvate kinase, putative (R00200_p), EC 2.7.1.40
   ADP_p + Phosphoenolpyruvate_p -> ATP_p + Pyruvate_p  (plastid)
   Genes: PKp3 or AT3G04050 or AT3G25960 or AT3G49160 or AT3G52990 or AT3G55650 or AT3G55810 or AT4G26390 or AT5G08570 or PKP-BETA1 or AT5G56350 or AT5G63680

24. glucose-6-phosphate isomerase, putative (R02740_p), EC 5.3.1.9
   alpha-D-Glucose 6-phosphate_p <-> beta-D-Fructose 6-phosphate  (plastid)
   Genes: PGI1 or AT5G42740

25. phosphoglucomutase, cytoplasmic, putative / glucose phosphomutase, putative (R00959_p), EC 5.4.2.5
   D-Glucose 1-phosphate <-> alpha-D-Glucose 6-phosphate_p  (plastid)

26. glucose-6-phosphate isomerase, putative (R02739_p), EC 5.1.3.15
   alpha-D-Glucose 6-phosphate_p <-> beta-D-Glucose 6-phosphate  (plastid)

27. fructose-bisphosphate aldolase, putative (R01070N_c), EC 4.1.2.13
   beta-D-Fructose 1,6-bisphosphate <-> Glycerone phosphate_c + (2R)-2-Hydroxy-3-(phosphonooxy)-propanal_c  (cytosol)
   Genes: PDE345 or FBA1 or FBA6 or FBA8 or FBA7 or FBA5 or FBA2 or FBA4

28. triosephosphate isomerase, chloroplast, putative (R01015_c), EC 5.3.1.1
   (2R)-2-Hydroxy-3-(phosphonooxy)-propanal_c <-> Glycerone phosphate_c  (cytosol)
   Genes: TIM or TPI

29. fructose-bisphosphate aldolase, putative (R01070N_p), EC 4.1.2.13
   beta-D-Fructose 1,6-bisphosphate <-> Glycerone phosphate_p + (2R)-2-Hydroxy-3-(phosphonooxy)-propanal_p  (plastid)
   Genes: PDE345 or FBA1 or FBA6 or FBA8 or FBA7 or FBA5 or FBA2 or FBA4

30. triosephosphate isomerase, chloroplast, putative (R01015_p), EC 5.3.1.1
   (2R)-2-Hydroxy-3-(phosphonooxy)-propanal_p <-> Glycerone phosphate_p  (plastid)
   Genes: TIM or TPI

31. 2,3-biphosphoglycerate-independent phosphoglycerate mutase, putative / phosphoglyceromutase, putative (R01518_c), EC 5.4.2.1
   2-Phospho-D-glycerate_c <-> 3-Phospho-D-glycerate_c  (cytosol)
   Genes: iPGAM1 or iPGAM2 or AT3G50520

32. 2,3-biphosphoglycerate-independent phosphoglycerate mutase, putative / phosphoglyceromutase, putative (R01518_p), EC 5.4.2.1
   2-Phospho-D-glycerate_p <-> 3-Phospho-D-glycerate_p  (plastid)
   Genes: iPGAM1 or iPGAM2 or AT3G50520

33. aldose 1-epimerase family protein (R01602_c), EC 5.1.3.3
   alpha-D-Glucose_c <-> beta-D-Glucose  (cytosol)
   Genes: AT3G17940 or AT3G47800 or AT5G15140